A human disease entry

Genes
RAP1GDS1 (Rap1 GTPase-GDP dissociation stimulator 1)

The disease described above: Alfadhel syndrome
KEGG disease H02746
Category: Congenital malformation

Alfadhel syndrome is a new syndrome characterized by dysmorphic feature, intellectual disability, and speech delay. It has been reported that mutations in RAP1GDS1 cause this syndrome. RAP1GDS1 is a guanine nucleotide exchange factor (GEF) that regulates small GTPases.

Classification
Human diseases in ICD-11 classification > 20 Developmental anomalies > LD90  Conditions with disorders of intellectual development as a relevant clinical feature

Cross-references
ICD-11: LD90.Y
OMIM: 620655

References
Asiri A et al. Mutated RAP1GDS1 causes a new syndrome of dysmorphic feature, intellectual disability & speech delay. Ann Clin Transl Neurol 7:956-964 (2020) doi:10.1002/acn3.51059
